violacein synthase
Rhea reaction RHEA:49732

Enzyme classification: EC 1.14.13.224, violacein synthase
Equation: violaceinate + O2 + H(+) = violacein + CO2 + H2O
Left side:
- violaceinate: CHEBI:90900; formula C21H14N3O4, charge -1; SMILES O=C([O-])c1[nH]c(-c2c[nH]c3ccc(O)cc23)cc1-c1c(O)[nH]c2ccccc12
- O2 [dioxygen]: CHEBI:15379; formula O2, charge 0; SMILES O=O
- H(+) [hydron]: CHEBI:15378; formula H, charge 1; SMILES [H+]
Right side:
- violacein: CHEBI:131914; formula C20H13N3O3, charge 0; SMILES O=C1NC(c2c[nH]c3ccc(O)cc23)=C/C1=C1\C(=O)Nc2ccccc21
- CO2 [carbon dioxide]: CHEBI:16526; formula CO2, charge 0; SMILES O=C=O
- H2O [water]: CHEBI:15377; formula H2O, charge 0; SMILES O
Reaction SMILES (left to right): O=C([O-])C1=C(C2=C(O)NC3=CC=CC=C32)C=C(C2=CNC3=CC=C(O)C=C32)N1.O=O.[H+]>>O=C1NC(C2=CNC3=CC=C(O)C=C32)=C/C1=C1\C(=O)NC2=CC=CC=C21.O=C=O.[H]O[H]
Status: approved, chemically balanced.
Cross-references: MetaCyc RXN-13343; KEGG R11136
Comment: This reaction can occur spontaneously. RHEA:49732 part of RHEA:49728 RHEA:49732 part of RHEA:49728

Literature: PMID:21779844, PMID:17176066, PMID:17925955
